Increase, intracellular calcium leads to Apoptosis
Key event relationship 2968, AOP-Wiki
Upstream event: Increase, intracellular calcium
Downstream event: Apoptosis

Taxa (evidence): Homo sapiens (moderate), Mus musculus (moderate), Rattus norvegicus (moderate)
Life stages: All life stages (moderate)
Sex: Unspecific (moderate)

Part of:
- Activation of MEK-ERK1/2 leads to deficits in learning and cognition via ROS and apoptosis (AOP 500)

Evidence collection:
This KER was identified as part of an Environmental Protection Agency effort to represent putative AOPs from peer-reviewed literature which were heretofore unrepresented in the AOP-Wiki. The KER is referenced in publications which were cited in the originating work for the putative AOP "Activation of MEK-ERK1/2 leads to deficits in learning and cognition via ROS and apoptosis", Katherine von Stackelberg & Elizabeth Guzy & Tian Chu & Birgit Claus Henn, 2015. Exposure to Mixtures of Metals and Neurodevelopmental Outcomes: A Multidisciplinary Review Using an Adverse Outcome Pathway Framework, Risk Analysis, John Wiley & Sons, vol. 35(6), pages 971-1016, June.
This evidence was assembled from a literature search relying on standard search engines such as PubMed, Web of Science, Google Scholar, Environmental Index, Scopus, Toxline, and Toxnet and the search strategy included terms related to metal mixtures, individual metals (e.g., arsenic, lead, manganese, and cadmium), neurodevelopmental health outcomes, and associated Medical Subject Headings (MeSH) terms.

Biological plausibility:
It is well established that variations in cytosolic calcium concentration [Ca2+]c trigger key cellular functions, for example, contraction of myofilaments, secretion of hormones and neurotransmitters and modulation of metabolism (Berridge et al., 2003; Rizzuto and Pozzan 2006; Clapham 2007). Moreover, Ca2+ also has a major function in triggering mitotic division in numerous cell types (e.g., T lymphocytes and of oocytes) and, conversely, in the regulation of cell death (Giorgi et al., 2008). The notion that the cellular Ca2+ overload is highly toxic, causing massive activation of proteases and phospholipases was known to cell biologists since the late 1960s (Pinton et al., 2008).

Empirical evidence:
Calcium is a ubiquitous intracellular signal responsible for controlling numerous cellular processes including cell proliferation, differentiation, and survival/death (Clapham 2007). Studies have shown that Cd disrupts intracellular free calcium ([Ca2+]i) homeostasis, leading to apoptosis in a variety of cells, such as skin epidermal cells (Son et al., 2010), hepatic cells (Lemarie et al., 2004; Xie et al., 2010), lymphoblastoid cells (Lemarie et al., 2004), mesangial cells (Wang et al., 2008; Liu and Templeton 2008; Yang et al., 2009), renal tubular cells (Yeh et al., 2009; Wang et al., 2009), astrocytes (Yang et al., 2008), NIH 3T3 cells (Biagioli et al., 2008), thyroid cancer cells (Liu et al., 2007), and thymocytes (Shen et al., 2001).
Baoshan et al. (2011) determined the role of calcium signaling in Cd-induced neuronal apoptosis. PC12 and SH-SY5Y cells, respectively, were treated with 0–20 µM Cd for 24 h, or with 10 and 20 µM Cd for 0–24 h. Subsequently, [Ca2+]i was measured with a calcium indicator dye, Fluo-3/AM or Fluo-4/AM. We found that treatment with Cd (0–20 µM) resulted in a concentration-dependent increase of [Ca2+]i in PC12 cells. Cd also induced a time-dependent elevation of [Ca2+]i in the cells during the period of 24 h. Similarly, Cd markedly elicited high [Ca2+]i fluorescence intensity in a concentration- and time-dependent manner in SH-SY5Y cells by fluorescence microscopy. Furthermore, Cd-elevated [Ca2+]i level was consistent with decreased cell viability or increased apoptosis of PC12 and SH-SY5Y cells (Chen et al., 2008), suggesting that Cd-induced neuronal apoptosis might be associated with its induction of [Ca2+]i elevation (Baoshan et al., 2011).
Yuan, Yan, et al. (2013) found that treatment with Cd (5, 10, 20 µM) resulted in a concentration-dependent increase of [Ca2+]i in cerebral cortical neurons. To verify the role of [Ca2+]i as a key second messenger, cells were pre-loaded with 10 µM BAPTA-AM for 30 min. Chelating intracellular Ca2+ with BAPTA-AM prevented the elevation of [Ca2+]i, demonstrating that the release of intracellular Ca2+ is essential for Cd-induced [Ca2+]i overloading. To explore other factors contributing to the calcium overload, we studied the effect of Cd on the activities of ATPases (Yuan et al., 2013). Treatment of cerebral cortical neurons with Cd resulted in a significant loss in the activities of ATPases (P<0.05 or P<0.01), which occurred in a dose-dependent manner. When exposed to 5, 10 and 20 µM of Cd for 12 h, the Na+/K+-ATPase activity decreased to 70.1%, 52.5% and 27.2% of the control value while the Ca2+/Mg+-ATPase activity decreased to 62.6%, 49.0% and 25.5% of the control value, respectively. To examine the role of the ER in Cd-induced elevation of [Ca2+]i, we incubated neurons with 2-APB, a blocker of the ER calcium channel (inositol-1, 4, 5-trisphosphate receptor, IP3R). We observed that the elevation of [Ca2+]i induced by Cd was suppressed by 2-APB after treatment with Cd for 12 h. Taken together, these results demonstrated that [Ca2+]i elevation induced by Cd in cerebral cortical neurons is linked to the release of calcium from the ER (Yuan et al., 2013). Next, to further determine the role of calcium in the regulation of Cd-induced apoptosis, cerebral cortical neurons were incubated with/without Cd (10 µM) in the absence or presence of BAPTA-AM (10 µM). Cd alone (10 µM) induced cell rounding and shrinkage, and BAPTA-AM itself did not alter cell shape. However, BAPTA-AM obviously blocked Cd-induced morphological changes. Furthermore, MTT assay results further demonstrated that BAPTA-AM in part can suppress Cd-induced loss of cell viability in Cd-exposed cerebral cortical neurons. These results suggest that Cd-induced neuronal apoptosis might be associated with its induction of [Ca2+]i elevation (Yuan et al., 2013).
Independent evidence for the involvement of Ca2+ influx in the triggering of apoptosis has come from studies with specific Ca2+ channel blockers, which abrogate apoptosis in the regressing prostate following testosterone withdrawal (Martikainen and Isaacs 1990) and in pancreatic b-cells treated with serum from patients with type I diabetes (Juntti-Berggren et al., 1993). Other support for the involvement of Ca2+ in apoptosis comes from the observation that agents which directly mobilize Ca2+can trigger apoptosis in diverse cell types (McConkey and Orrenius 1997).
Wyllie et al., (1984) demonstrated that Ca2+ ionophores cause endonuclease activation as well as many of the morphological changes that are typical of apoptosis in thymocytes. Calcium ionophores also trigger apoptosis in prostate tumor cells (Martikainen and Isaacs 1990). Other support for this echanism has come from studies with the endoplasmic reticular Ca2+-ATPase inhibitor thapsigargin, the product of the plant, Thapsa garganica, which can also trigger all of the morphological and biochemical events of apoptosis in thymocytes (Jiang et al., 1994) and some other cell types (Levick et al., 1995; Kaneko and Tsukamoto 1994; Choi et al., 1995).

Uncertainties and inconsistencies:
The duration and extent of Ca2+ influx may determine whether cells survive, die by apoptosis, or undergo necrotic lysis (Choi 1995). According to this paradigm, continuous, but moderate increases in [Ca2+]i such as those produced by a sustained slow influx may cause apoptosis, whereas an exceedingly high influx rate would cause rapid cell lysis (Nicotera et al., 1998). For instance, collaborative work with Dr Stuart A. Lipton’s laboratory has shown that stimulation of cortical neurons with high concentrations of NMDA results in necrosis, whereas exposure to lower concentrations causes apoptosis (Bonfoco et al., 1995). Correspondingly, neuronal death in experimental stroke models is necrotic in the ischemic core, but delayed and apoptotic in the less severely compromised penumbra or border regions (Li et al., 1995; Charriaut-Marlangue et al., 1995). Further studies in our laboratories have shown that intracellular energy levels are rapidly dissipated in necrosis, but not in apoptosis (Cox et al., 1990; Matson et al., 1989). These results suggest that while initial events may be common to both types of cell death, certain metabolic conditions would be required to activate downstream controllers, which direct cells towards the organized execution of apoptosis (Leist and Nicotera 1997).

References:
Berridge MJ, Bootman MD, Roderick HL . (2003). Calcium signalling: dynamics, homeostasis and remodelling. Nat Rev Mol Cell Biol 4: 517–529.
Biagioli M, Pifferi S, Ragghianti M, Bucci S, Rizzuto R, et al. (2008) Endoplasmic reticulum stress and alteration in calcium homeostasis are involved in cadmium-induced apoptosis. Cell Calcium 43: 184–195.
Bonfoco E., Krainc D., Ankarcrona M., Nicotera P., Lipton S.A. Apoptosis and necrosis: two distinct events induced respectively by mild and intense insults with NMDA or nitric oxide/superoxide in cortical cell cultures. Proc Natl Acad Sci USA 1995; 92: 72162-72166.
Charriaut-Marlangue C., Margaill I., Walsh R.J., Plotkine M., Ben-An Y. NG-nitro L-arginine methylester (L-NAME) reduces cortical infarct and necrotic damage but not apoptotic cell loss. Sot Neurosci Abstr 1995; 21: 998.
Chen L, Liu L, Huang S (2008) Cadmium activates the mitogen-activated protein kinase (MAPK) pathway via induction of reactive oxygen species and inhibition of protein phosphatases 2A and 5. Free Radic Biol Med 45: 1035–1044
Choi D.W. Calcium: still center-stage in hypoxic-ischemic neuronal death. Trends Neurosci 1995; 18: 58-60.
Choi, M. S., Boise, L. H., Gottschalk, A. R., Quintans, J., and Thompson, C. B. (1995) The role of BCL-XL in CD40-mediated rescue from anti-mu-induced apoptosis in WEHI-231 B lymphoma cells. Eur. J. Immunol. 25, 1352–1357.
Clapham DE (2007) Calcium signaling. Cell 131: 1047–1058.
Clapham DE . (2007). Calcium signaling. Cell 131: 1047–1058.
Cox J.A., Felder CC., Henneberry R.C. Differential expression of excitatory amino acid receptor subtypes in cultured cerebellar neurons. Neuron 1990; 4: 941-947.
Giorgi C, Romagnoli A, Pinton P, Rizzuto R . (2008). Ca2+ signaling, mitochondria and cell death. Curr Mol Med 8: 119–130.
Jiang, S., Chow, S. C., Nicotera, P., and Orrenius, S. (1994) Intracellular Ca2/ signals activate apoptosis in thymocytes: Studies using the Ca2+ ATPase inhibitor thapsigargin. Exp. Cell Res. 212, 84–92.
Juntti-Berggren, L., Larsson, O., Rorsman, P., Ammala, C., Bokvist, K., Wahlander, K., Nicotera, P., Dybukt, J. M., Orrenius, S., Hallberg, A., and Berggren, P. (1993) Increased activity of L-type Ca2+ channels exposed to serum from patients with type I diabetes. Science 261, 86–90.
Kaneko, Y. and Tsukamoto, A. (1994) Thapsigargin-induced persistent intracellular calcium pool depletion and apoptosis in human hepatoma cells. Cancer Lett. 79, 147–155.
Leist M., Nicotera P. The shape of cell death. Biochem Biophys Res Commun 1997; 236: 1-9.
Lemarie A, Lagadic-Gossmann D, Morzadec C, Allain N, Fardel O, et al. (2004) Cadmium induces caspase-independent apoptosis in liver Hep3B cells: role for calcium in signaling oxidative stress-related impairment of mitochondria and relocation of endonuclease G and apoptosis-inducing factor. Free Radic Biol Med 36: 1517–1531.
Levick, V., Coffey, H., and D’Mello, S. R. (1995) Opposing effects of thapsigargin on the survival of developing cerebellar granule neurons in culture. Brain Res. 676, 325–335.
Li Y., Sharov V.G., Jiang N., Zaloga C., Sabbah H.N., Chopp M. Ultrastructural and light microscopic evidence of apoptosis after middle cerebral artery occlusion in the rat. Am J Pathol 1995; 146: 1045-1051.
Liu Y, Templeton DM (2008) Initiation of caspase-independent death in mouse mesangial cells by Cd2+: involvement of p38 kinase and CaMK-II. J Cell Physiol 217: 307–318.
Liu ZM, Chen GG, Vlantis AC, Tse GM, Shum CK, et al. (2007) Calcium-mediated activation of PI3K and p53 leads to apoptosis in thyroid carcinoma cells. Cell Mol Life Sci 6: 1428–1436.
Martikainen, P., and Isaacs, J. (1990) Role of calcium in the programmed cell death of rat ventral prostatic glandular cells. Prostate 17, 175–187
Matson M.P., Guthrie P.B., Hayes B.C., Kater S.B. Roles for mitotic history in the generation and degeneration of hippocampal neuroarchitecture. J Neurosci 1989; 9: 1223-1232.
McConkey, David J., and Sten Orrenius. "The role of calcium in the regulation of apoptosis." Biochemical and biophysical research communications 239.2 (1997): 357-366.
Nicotera, Pierluigi, and Sten Orrenius. "The role of calcium in apoptosis." Cell calcium 23.2-3 (1998): 173-180.
Pinton, Paolo, et al. "Calcium and apoptosis: ER-mitochondria Ca2+ transfer in the control of apoptosis." Oncogene 27.50 (2008): 6407-6418.
Rizzuto R, Pozzan T . (2006). Microdomains of intracellular Ca2+: molecular determinants and functional consequences. Physiol Rev 86: 369–408.
Shen HM, Dong SY, Ong CN (2001) Critical role of calcium overloading in cadmium-induced apoptosis in mouse thymocytes. Toxicol Appl Pharmacol 171: 12–19.
Son YO, Lee JC, Hitron JA, Pan J, Zhang Z, et al. (2010) Cadmium induces intracellular Ca2+- and H2O2-dependent apoptosis through JNK- and p53-mediated pathways in skin epidermal cell line. Toxicol Sci 113: 127–137.
Wang L, Cao J, Chen D, Liu X, Lu H, et al. (2009) Role of oxidative stress, apoptosis, and intracellular homeostasis in primary cultures of rat proximal tubular cells exposed to cadmium. Biol Trace Elem Res 127: 53–68.
Wang SH, Shih YL, Ko WC, Wei YH, Shih CM (2008) Cadmium-induced autophagy and apoptosis are mediated by a calcium signaling pathway. Cell Mol Life Sci 65: 3640–3652.
Wyllie, A. H., Morris, R. G., Smith, A. L., and Dunlop, D. (1984) Chromatin cleavage in apoptosis: Association with condensed chromatin morphology and dependence on macromolecular synthesis. J. Pathol. 142, 67–77.
Xie Z, Zhang Y, Li A, Li P, Ji W, et al. (2010) Cd-induced apoptosis was mediated by the release of Ca2+ from intracellular Ca storage. Toxicol Lett 192: 115–118.
Xu, Baoshan, et al. "Calcium signaling is involved in cadmium-induced neuronal apoptosis via induction of reactive oxygen species and activation of MAPK/mTOR network." PloS one 6.4 (2011): e19052.
Yang CS, Tzou BC, Liu YP, Tsai MJ, Shyue SK, et al. (2008) Inhibition of cadmium-induced oxidative injury in rat primary astrocytes by the addition of antioxidants and the reduction of intracellular calcium. J Cell Biochem 103: 825–834.
Yang LY, Wu KH, Chiu WT, Wang SH, Shih CM (2009) The cadmium-induced death of mesangial cells results in nephrotoxicity. Autophagy 5: 571–572.
Yeh JH, Huang CC, Yeh MY, Wang JS, Lee JK, et al. (2009) Cadmium-induced cytosolic Ca2+ elevation and subsequent apoptosis in renal tubular cells. Basic Clin Pharmacol Toxicol 104: 345–351.
Yuan, Yan, et al. "Cadmium-induced apoptosis in primary rat cerebral cortical neurons culture is mediated by a calcium signaling pathway." PloS one 8.5 (2013): e64330.